# Ajmaline Drug Metabolism Action Pathway (PW145428)

Organism: Homo sapiens
Category: Drug Action

## Compounds and other labels in the diagram
Ajmaline